# cysteinyl-tRNA synthetase
KEGG ortholog K01883
Symbol: CARS, cysS
EC: 6.1.1.16

[Reactions catalysed]
* ATP + L-Cysteine + tRNA(Cys) <=> AMP + Diphosphate + L-Cysteinyl-tRNA(Cys) (R03650)

[Pathways]
* Aminoacyl-tRNA biosynthesis (map00970)

[Diseases]
* Combined oxidative phosphorylation deficiency (H00891)
* Microcephaly syndrome (H02132)

[Functional classification]
* KEGG Orthology (KO) > Brite Hierarchies > Protein families: metabolism > Amino acid related enzymes
* KEGG Orthology (KO) > Brite Hierarchies > Protein families: genetic information processing > Transfer RNA biogenesis
* Enzymes > 6. Ligases > 6.1  Forming carbon-oxygen bonds > 6.1.1  Ligases forming aminoacyl-tRNA and related compounds > 6.1.1.16  cysteine---tRNA ligase
* Amino acid related enzymes > Aminoacyl-tRNA synthetase > Class I (G)
* Transfer RNA biogenesis > Eukaryotic type > Aminoacyl-tRNA synthetases (AARSs) > Other AARSs
* Transfer RNA biogenesis > Prokaryotic type > Aminoacyl-tRNA synthetases (AARSs) > Other AARSs
* Aminoacyl-tRNA synthetases [br01613.html] > Aminoacyl-tRNA synthetases in prokaryotes and eukaryotes

[Genes in model organisms]
* Homo sapiens (human): CARS2, CARS1
* Mus musculus (house mouse): Cars1, Cars2
* Drosophila melanogaster (fruit fly): CysRS-m, CysRS
* Caenorhabditis elegans (nematode): cars-1
* Saccharomyces cerevisiae (budding yeast): CRS1
* Arabidopsis thaliana (thale cress): SYCO_ARATH, AT3G56300, AT5G38830
* Escherichia coli K-12 MG1655: cysS
* Bacillus subtilis subsp. subtilis 168: cysS
* Rattus norvegicus (rat): Cars1, Cars2
* Danio rerio (zebrafish): cars1, cars2
* Schizosaccharomyces pombe (fission yeast): SPOM_SPAC29E6.06C
* Oryza sativa japonica (Japanese rice): 4347821, 4348825, 9270000
* Mycobacterium tuberculosis H37Rv: cysS1
* Pseudomonas aeruginosa PAO1: cysS
* Synechocystis sp. PCC 6803: cysS

[Cross-references]
* COG: COG0215
* GO: 0004817

[References]
* Davidson E et al. Isolation of two cDNAs encoding functional human cytoplasmic cysteinyl-tRNA synthetase. Biol Chem 382:399-406 (2001) doi:10.1515/BC.2001.049
* Park SG et al. Aminoacyl tRNA synthetases and their connections to disease. Proc Natl Acad Sci U S A 105:11043-9 (2008) doi:10.1073/pnas.0802862105
